MNXR106136: Resistance-Nodulation-Cell Division (RND)

Reaction: hydrogencarbonate (MNXM1094693) [side 1] + thromboxane B2 (MNXM1104004) [side 2] + Glutathionyl-leuc4 (MNXM162246) [side 1] = hydrogencarbonate (MNXM1094693) [side 2] + thromboxane B2 (MNXM1104004) [side 1] + Glutathionyl-leuc4 (MNXM162246) [side 2]
Mass and charge balanced. Transport between compartments.
Compounds:
- hydrogencarbonate (MNXM1094693; chebi:17544), CHO3, charge -1, SMILES [H]OC(=O)[O-]
- thromboxane B2 (MNXM1104004; chebi:90696), C20H33O6, charge -1, SMILES CCCCC[C@H](O)/C=C/[C@H]1OC(O)C[C@H](O)[C@@H]1C/C=C\CCCC(=O)[O-]
- Glutathionyl-leuc4 (MNXM162246; biggM:HC02199)
EC numbers: 2.A.60.1.5

The same reaction in each source database:
- BiGG r2239 (Resistance-Nodulation-Cell Division (RND)): Bicarbonate [extracellular] + Thromboxane-b2 [cytosol] + Glutathionyl-leuc4 [extracellular] = Bicarbonate [cytosol] + Thromboxane-b2 [extracellular] + Glutathionyl-leuc4 [cytosol]
